Release, Cytokine leads to Neutrophil activation, Increased
Key event relationship 2455, AOP-Wiki
Upstream event: Release, Cytokine
Downstream event: Neutrophil activation, Increased

Part of:
- Endothelial cell dysfunction leading to thromboinflammation (AOP 412)